Organism: Streptococcaceae
Source: RegPrecise 3
Regulator type: RNA regulatory element
Genomes: Streptococcus pyogenes M1 GAS (7 genes); Streptococcus pneumoniae TIGR4 (9 genes); Streptococcus agalactiae 2603V/R (11 genes); Streptococcus mutans UA159 (9 genes); Streptococcus uberis 0140J (8 genes); Lactococcus lactis subsp. cremoris SK11 (6 genes); Lactococcus lactis subsp. lactis Il1403 (10 genes); Streptococcus thermophilus CNRZ1066 (5 genes); Streptococcus mitis B6 (9 genes); Streptococcus sanguinis SK36 (9 genes); Streptococcus suis 05ZYH33 (10 genes); Streptococcus gordonii str. Challis substr. CH1 (11 genes); Streptococcus dysgalactiae subsp. equisimilis GGS_124 (6 genes); Streptococcus equi subsp. zooepidemicus MGCS10565 (8 genes); Streptococcus gallolyticus UCN34 (10 genes)

Regulated gene orthologs, most conserved first:
- pyrE (Orotate phosphoribosyltransferase (EC 2.4.2.10)): 15 of 15 genomes (SPy0901, SP_0702, SAG1046, SMU.1221, SUB1024, LACR_1159, L80411, str0968, smi_1445, SSA_1240, SSU05_1007, SGO_1253, SDEG_1184, Sez_1158, GALLO_0970)
- pyrR (Uracil phosphoribosyltransferase (EC 2.4.2.9) / Pyrimidine operon regulatory protein PyrR): 15 of 15 genomes (SPy0830, SP_1278, SAG1364, SMU.856, SUB0731, LACR_1712, L0227, str0523, smi_1236, SSA_1345, SSU05_0789, SGO_1102, SDEG_0793, Sez_1127, GALLO_1337)
- pyrF (Orotidine 5'-phosphate decarboxylase (EC 4.1.1.23)): 14 of 15 genomes (SPy0900, SP_0701, SAG1047, SMU.1222, SUB1025, L181692, str0967, smi_1446, SSA_1241, SSU05_1009, SGO_1254, SDEG_1185, Sez_1159, GALLO_0968)
- pyrP (Xanthine/uracil permease): 14 of 15 genomes (SPy0831, SP_1286, SAG1144, SMU.857, SUB0732, LACR_1711, L46118, smi_1244, SSA_1344, SSU05_1937, SGO_1108, SDEG_0794, Sez_1126, GALLO_1336)
- carB (Carbamoyl-phosphate synthase large chain (EC 6.3.5.5)): 13 of 15 genomes (SP_1275, SAG1042, SMU.860, SUB0735, LACR_1498, L198033, smi_1233, SSA_1341, SSU05_0792, SGO_1104, SDEG_0797, Sez_1123, GALLO_1333)
- pyrB (Aspartate carbamoyltransferase (EC 2.1.3.2)): 12 of 15 genomes (SPy0832, SP_1277, SAG1044, SMU.858, SUB0733, L45002, smi_1235, SSA_1343, SSU05_0790, SGO_1109, Sez_1125, GALLO_1335)
- carA (Carbamoyl-phosphate synthase small chain (EC 6.3.5.5)): 12 of 15 genomes (SPy0833, SP_1276, SAG1043, SMU.859, SUB0734, L43866, smi_1234, SSA_1342, SSU05_0791, SGO_1103, Sez_1124, GALLO_1334)
- pyrK (Dihydroorotate dehydrogenase electron transfer subunit (EC 1.3.3.1)): 10 of 15 genomes (SP_0963, SMU.1224, LACR_1470, L183563, str0954, smi_0964, SSA_1243, SSU05_1011, SGO_1256, GALLO_0966)
- pyrD (Dihydroorotate dehydrogenase, catalytic subunit (EC 1.3.3.1)): 8 of 15 genomes (SP_0964, SMU.1223, L182555, str0955, smi_0965, SSA_1242, SGO_1255, GALLO_0967)
- SAG2058 (Predicted pyrimidine transporter, MFS superfamily): 6 of 15 genomes (SPy1340, SAG2058, SUB1164, SGO_0990, SDEG_1321, Sez_1292)
- pyrC (Dihydroorotase (EC 3.5.2.3)): 3 of 15 genomes (SAG1045, LACR_1160, L81189)

Regulog: PyrR - Streptococcaceae
Biological process: Pyrimidine metabolism
Effector: PyrR
Regulator family: RF00515
